A compound

Properties:
  Formula: C10H16O12SR2

Reactions:
  3'-Phosphoadenylyl sulfate + Galactosyl-1-alkyl-2-acylglycerol <=> Adenosine 3',5'-bisphosphate + this compound (R10805, EC 2.8.2.11)

Pathways:
  Ether lipid metabolism (map00565)
  Metabolic pathways (map01100)

Modules:
  Sulfoglycolipids biosynthesis, ceramide/1-alkyl-2-acylglycerol => sulfatide/seminolipid (M00067)

Classification:
  Compounds with biological roles > Lipids > Glycolipids > Glyceroglycolipids
  Lipids > GL  Glycerolipids > GL05 Glycosyldiradylglycerols > GL0502 Glycosylalkylacylglycerols

The compound described above: Seminolipid
KEGG compound C20825
Also called: 3-Sulfogalactosyl-1-alkyl-2-acylglycerol; 3-Sulfogalactosyl-2-acyl-1-alkyl-sn-glycerol; 1-O-Alkyl-2-O-acyl-3-beta-(3'-sulfogalactosyl)-sn-glycerol

Cross-references:
  PubChem: 254741291
